A lipid-related gene of Macaca mulatta (LIPID MAPS Proteome Database).

Domains: BEACH domain; GRAM domain; PH-BEACH domain; WD40-repeat-containing domain; WD40/YVTN repeat-like-containing domain; WD40_repeat

The entry described above is NSMAF, neutral sphingomyelinase (N-SMase) activation associated factor (Macaca mulatta).